*Glutamate Metabolism in Trypanosoma cruzi Dm28c
Subsystem of iIS312_Amastigote, a genome-scale metabolic model of Trypanosoma cruzi Dm28c. It holds 9 reactions and 8 genes.

1. Glutamyl tRNA synthetase  mitochondrial, EC 6.1.1.17, 6.1.1.24
   ATP C10H12N5O13P3 + L-Glutamate + TRNA (Glu) => AMP + L-Glutamyl-tRNA(Glu) + Diphosphate  (mitochondria)
   Genes: TCDM_02101

2. Cysteine transaminase, EC 2.6.1.3, 2.6.1.1
   L-Glutamate + Mercaptopyruvate => 2-Oxoglutarate + L-Cysteine  (cytosol)
   Genes: TCDM_00869 or TCDM_03633

3. Aspartate transaminase
   3-Sulfino-L-alanine + 2-Oxoglutarate => L-Glutamate + 3 Sulfinylpyruvate  (cytosol)
   Genes: TCDM_00869 or TCDM_03633

4. Gamma-glutamylcysteine synthetase, EC 6.3.2.2
   ATP C10H12N5O13P3 + L-Cysteine + L-Glutamate => ADP C10H12N5O10P2 + Gamma-L-Glutamyl-L-cysteine + H+ + Phosphate  (cytosol)
   Genes: TCDM_09878

5. Glutathione synthetase, EC 6.3.2.3
   ATP C10H12N5O13P3 + Gamma-L-Glutamyl-L-cysteine + Glycine => ADP C10H12N5O10P2 + Reduced glutathione + H+ + Phosphate  (cytosol)
   Genes: TCDM_05422

6. Glutamyl-tRNA synthetase, EC 6.1.1.17, 6.1.1.24
   ATP C10H12N5O13P3 + L-Glutamate + TRNA (Glu) => AMP C10H12N5O7P + L-Glutamyl-tRNA(Glu) + Diphosphate  (cytosol)
   Genes: TCDM_02101

7. Glutamine synthetase, EC 6.3.1.2
   ATP C10H12N5O13P3 + L-Glutamate + Ammonium => ADP C10H12N5O10P2 + L-Glutamine + H+ + Phosphate  (cytosol)
   Genes: TCDM_13663

8. Glutaminyl-tRNA synthetase, EC 6.1.1.18
   ATP C10H12N5O13P3 + L-Glutamine + TRNA(Gln) => AMP C10H12N5O7P + L-Glutaminyl-tRNA(Gln) + Diphosphate  (cytosol)
   Genes: TCDM_03150 Closed in the default model.

9. Nicotinate-mononucleotide adenylyltransferase, EC 6.3.5.1
   ATP C10H12N5O13P3 + Deamino-NAD+ + L-Glutamine + H2O => AMP C10H12N5O7P + L-Glutamate + H+ + NAD+ + Diphosphate  (cytosol)
   Genes: TCDM_05072

Genes: TCDM_00869, TCDM_03633, TCDM_09878, TCDM_02101, TCDM_03150, TCDM_05422, TCDM_13663, TCDM_05072